Pathway figure: Riboflavin and analog pathways in Bacillus subtilis, Ashbya gossypii, Candida famata, and Streptomyces davaonensis reproduced from references [14,22,49,62,69]
Paper: Regulation of Riboflavin Biosynthesis in Microorganisms and Construction of the Advanced Overproducers of This Vitamin. Justyna Ruchala, et al. Int J Mol Sci. 2025 Jul;26(13). PMC12542839, F1

Caption: Schematic diagram of the riboflavin and analog pathways in Bacillus subtilis, Ashbya gossypii, Candida famata, and Streptomyces davaonensis reproduced from references [14,22,49,62,69]. The enzymatic reaction steps (I–XI) encoded by the genes (B. subtilis in red, A. gossypii in blue, C. famata in green, and S. davaonensis in purple) are shown, which are responsible for the conversion of the precursors GTP and ribulose-5-phosphate into riboflavin, FMN, FAD, AF, and roseoflavin. I, GTP cyclohydrolase II; II, 2,5-diamino-6-ribosylamino-4(3H)-pyrimidinone-5′-phosphate deaminase; III, 5-amino-6-ribosylamino-2,4(1H,3H)-pyrimidinedione-5′-phosphate reductase; IV, 2,5-diamino-6-ribosylamino-4(3H)-pyrimidinone-5′-phosphate reductase; V, 2,5-diamino-6-ribitylamino-4(3H)-pyrimidinone-5′-phosphate deaminase; VI, hypothetical phosphatase; VII, 3,4-dihydroxy-2-butanone-4-phosphate synthase; VIII, 6,7-dimethyl-8-ribityllumazine synthase; IX, riboflavin synthase; X, riboflavin kinase; XI, FAD synthetase; XII, AFMN synthase RosB; XIII, novel phosphatase RosC; XIV, dimethyltransferase RosA; GTP, guanosine triphosphate; DARRP, 2,5-diamino-6-ribosylamino-4(3H)-pyrimidinone-5′-phosphate; ARRP, 5-amino-6-ribosylamino-2,4(1H,3H)-pyrimidinedione-5′-phosphate; DArPP, 2,5-diamino-6-ribitylamino-4(3H)-pyrimidinone-5′-phosphate; ArPP, 5-amino-6-ribitylamino-2,4(1H,3H)-pyrimidinedione-5′-phosphate; ArP, 5-amino-6-ribitylamino-2,4(1H,3H)-pyrimidinedione; Ru5P, ribulose-5-phosphate; DHBP, 3,4-dihydroxy-2-butanone-4-phosphate; DRL, 6,7-dimethyl-8-ribityllumazine; FMN, flavin mononucleotide; FAD, flavin adenine dinucleotide; AFMN, 8-demethyl-8-amino-riboflavin-5′-phosphate; AF, 8-demethyl-8-amino-riboflavin
